Organism: Buchnera aphidicola subsp. Acyrthosiphon pisum (strain Tuc7)

Sub-pathway: L-seryl-tRNA(Sec) from L-serine and tRNA(Sec)
Step 1 of 1: Serine--tRNA ligase, gene serS (BUAPTUC7_307), UniProt B8D7K5, EC 6.1.1.11
  tRNA(Ser) + L-serine + ATP = L-seryl-tRNA(Ser) + AMP + diphosphate + H(+) [RHEA:12292]
  tRNA(Sec) + L-serine + ATP = L-seryl-tRNA(Sec) + AMP + diphosphate + H(+) [RHEA:42580]
  Location: Cytoplasm
  Function: Catalyzes the attachment of serine to tRNA(Ser). Is also able to aminoacylate tRNA(Sec) with serine, to form the misacylated tRNA L-seryl-tRNA(Sec), which will be further converted into selenocysteinyl-tRNA(Sec).
  Evidence for the pathway: by sequence model

Pathway: selenocysteinyl-tRNA(Sec) biosynthesis (aminoacyl-trna biosynthesis) in Buchnera aphidicola subsp. Acyrthosiphon pisum (strain Tuc7).
